Agmatine biosynthesis in Salmonella paratyphi B (strain ATCC BAA-1250 / SPB7)

Class: Amine and polyamine biosynthesis

Sub-pathway: agmatine from L-arginine
Step 1 of 1: Biosynthetic arginine decarboxylase, gene speA (SPAB_03850), UniProt A9N4N1, EC 4.1.1.19
  L-arginine + H(+) = agmatine + CO2 [RHEA:17641]
  Cofactors: Mg(2+), pyridoxal 5'-phosphate
  Evidence for the pathway: by sequence model
